Kynurenine
Mus musculus, Comparative Toxicogenomics Database, MeSH D007737

Interactions in context:
- [APP protein mutant form co-treated with PSEN1 protein mutant form] results in increased abundance of Kynurenine (PMID 39172838)
- PF-06840003 inhibits the reaction [[APP protein mutant form co-treated with PSEN1 protein mutant form] results in increased abundance of Kynurenine] (PMID 39172838)
- Kynurenine inhibits the reaction [IDO2 gene mutant form inhibits the reaction [Carbon Tetrachloride results in increased expression of CYP1A1 mRNA]] (PMID 32289347)
- IDO1 gene mutant form results in decreased abundance of Kynurenine (PMID 32871117)
- IDO2 gene mutant form inhibits the reaction [Carbon Tetrachloride results in increased abundance of Kynurenine] (PMID 32289347)
- IDO2 protein results in increased chemical synthesis of Kynurenine (PMID 32289347)
- [amyloid beta-protein (1-42) binds to MAPT protein] which results in increased abundance of Kynurenine (PMID 39172838)
- PF-06840003 inhibits the reaction [[amyloid beta-protein (1-42) binds to MAPT protein] which results in increased abundance of Kynurenine] (PMID 39172838)
- TDO2 gene mutant form results in decreased abundance of Kynurenine (PMID 32871117)

Effects on cell and tissue processes:
- [Diethylhexyl Phthalate affects amino acid metabolic process] which results in decreased abundance of Kynurenine, in Serum (PMID 26630026)
- [Doxorubicin affects amino acid metabolic process] which affects the abundance of Kynurenine, in Serum (PMID 36587877)
- [fuzi drug herbal co-treated with Huang Qi] affects the reaction [[Doxorubicin affects amino acid metabolic process] which affects the abundance of Kynurenine], in Serum (PMID 36587877)
- Huang Qi affects the reaction [[Doxorubicin affects amino acid metabolic process] which affects the abundance of Kynurenine], in Serum (PMID 36587877)
- [Podophyllotoxin affects amino acid metabolic process] which results in increased abundance of Kynurenine, in Heart (PMID 39706312)
- Kynurenine affects glucose metabolic process, in Astrocytes, Cells, Cultured (PMID 39172838)
- [Kynurenine affects glucose metabolic process] which results in increased abundance of Glucose, in Astrocytes, Cells, Cultured (PMID 39172838)
- Kynurenine affects glycolytic process, in Astrocytes, Cells, Cultured (PMID 39172838)
- [Kynurenine affects glycolytic process] which results in decreased abundance of alpha-glycerophosphoric acid, in Astrocytes, Cells, Cultured (PMID 39172838)
- [Kynurenine affects glycolytic process] which results in decreased abundance of fructose-1,6-diphosphate, in Astrocytes, Cells, Cultured (PMID 39172838)
- [Kynurenine affects glycolytic process] which results in decreased abundance of Phosphoenolpyruvate, in Astrocytes, Cells, Cultured (PMID 39172838)
- Kynurenine promotes the reaction [[[amyloid beta-protein (1-42) binds to MAPT protein] which affects glycolytic process] which results in decreased abundance of fructose-1,6-diphosphate], in Astrocytes, Cells, Cultured (PMID 39172838)
- 3,4-dihydroxyphenylethanol inhibits the reaction [[Diquat affects kynurenine metabolic process] which results in increased abundance of Kynurenine], in Serum (PMID 36572071)
- [[amyloid beta-protein (1-42) binds to amyloid beta-protein (1-42)] which affects kynurenine metabolic process] which results in increased abundance of Kynurenine, in Astrocytes, Cells, Cultured (PMID 39172838)
- [[APP protein mutant form co-treated with PSEN1 protein mutant form] affects kynurenine metabolic process] which results in increased abundance of Kynurenine, in Hippocampus (PMID 39172838)
- [aristolochic acid I affects kynurenine metabolic process] which results in increased abundance of Kynurenine, in Serum (PMID 39547317)
- [bisphenol F affects kynurenine metabolic process] which results in increased abundance of Kynurenine, in Serum (PMID 38266696)
- [bisphenol F affects kynurenine metabolic process] which results in increased abundance of Kynurenine, in Prefrontal Cortex (PMID 38266696)
- [bisphenol F affects kynurenine metabolic process] which results in increased abundance of Kynurenine, in Hippocampus (PMID 38266696)
- [bisphenol F affects kynurenine metabolic process] which results in increased abundance of Kynurenine, in Liver (PMID 38266696)
- [Diquat affects kynurenine metabolic process] which results in increased abundance of Kynurenine, in Serum (PMID 36572071)
- IDO1 protein affects the reaction [[[APP protein mutant form co-treated with PSEN1 protein mutant form] affects kynurenine metabolic process] which results in increased abundance of Kynurenine], in Hippocampus (PMID 39172838)
- [[MAPT protein binds to MAPT protein] which affects kynurenine metabolic process] which results in increased abundance of Kynurenine, in Astrocytes, Cells, Cultured (PMID 39172838)
- [PF-06840003 affects kynurenine metabolic process] which results in decreased abundance of Kynurenine, in Hippocampus (PMID 39172838)
- PF-06840003 inhibits the reaction [[[amyloid beta-protein (1-42) binds to amyloid beta-protein (1-42)] which affects kynurenine metabolic process] which results in increased abundance of Kynurenine], in Astrocytes, Cells, Cultured (PMID 39172838)
- PF-06840003 inhibits the reaction [[[APP protein mutant form co-treated with PSEN1 protein mutant form] affects kynurenine metabolic process] which results in increased abundance of Kynurenine], in Hippocampus (PMID 39172838)
- PF-06840003 inhibits the reaction [[[MAPT protein binds to MAPT protein] which affects kynurenine metabolic process] which results in increased abundance of Kynurenine], in Astrocytes, Cells, Cultured (PMID 39172838)
- [[Vehicle Emissions results in increased abundance of Particulate Matter] which affects neurotransmitter metabolic process] which results in decreased abundance of Kynurenine, in Frontal Lobe (PMID 38056096)
- [Carbon Tetrachloride results in increased positive regulation of tryptophan metabolic process] which results in increased abundance of Kynurenine, in Liver (PMID 32289347)
